A KEGG ortholog group

[Diseases]
- Fibrosis, neurodegeneration, and cerebral angiomatosis (H02695)

[Functional classification]
- KEGG Orthology (KO) > Not Included in Pathway or Brite > Unclassified: signaling and cellular processes > Others

The ortholog described above: NHL repeat-containing protein 2
KEGG ortholog K28146
Symbol: NHLRC2, SOQ1

[Genes in model organisms]
- Homo sapiens (human): NHLRC2
- Mus musculus (house mouse): Nhlrc2
- Drosophila melanogaster (fruit fly): CG12547
- Arabidopsis thaliana (thale cress): AT1G56500
- Rattus norvegicus (rat): Nhlrc2
- Danio rerio (zebrafish): nhlrc2
- Oryza sativa japonica (Japanese rice): 9266341

[References]
- Uusimaa J et al. NHLRC2 variants identified in patients with fibrosis, neurodegeneration, and cerebral angiomatosis (FINCA): characterisation of a novel cerebropulmonary  disease. Acta Neuropathol 135:727-742 (2018) doi:10.1007/s00401-018-1817-z
- Brooks MD et al. A thioredoxin-like/beta-propeller protein maintains the efficiency of light harvesting in Arabidopsis. Proc Natl Acad Sci U S A 110:E2733-40 (2013) doi:10.1073/pnas.1305443110
